Relations of Homo sapiens ELMOD1 in Comparative Toxicogenomics Database, through Pathway Commons
Pathway Commons computed the links between genes from records about chemicals. Many just mean that two genes share a chemical or a treatment in the cited papers.

ELMOD1 has its expression controlled by NOG [PMID 27188386].
ELMOD1 is affected by 2,3,7,8-tetrachlorodibenzodioxine [PMID 23152189]; Arsenic [PMID 32525701]; Arsenic Trioxide [PMID 26705709]; BKM120 [PMID 36139627]; CGP 52608 [PMID 28238834]; Lactic Acid [PMID 30851411]; S-(1,2-dichlorovinyl)-L-cysteine [PMID 35811015]; aflatoxin B1 [PMID 27153756, 30157460]; aldehyde [PMID 25014914]; all-trans-retinoic acid [PMID 23724009]; antimycin A [PMID 33512557]; belinostat [PMID 26272509, 27188386]; benzo[a]pyrene [PMID 27901495]; bisphenol A [PMID 25181051, 31601247, 32156529, 36232920]; butanal [PMID 26079696]; clothianidin [PMID 31626844]; cyclosporin A [PMID 20106945]; deguelin [PMID 33512557]; dioxygen [PMID 26516004]; dorsomorphin [PMID 27188386]; entinostat [PMID 26272509, 27188386]; fenpyroximate [PMID 33512557]; hydroquinone [PMID 31256213]; mercury dibromide [PMID 26272509, 27188386]; panobinostat [PMID 26272509, 27188386].
ELMOD1 is affected by pentanal [PMID 26079696]; propanal [PMID 26079696]; pyrimidifen [PMID 33512557]; rotenone [PMID 33512557]; sotorasib [PMID 36139627]; tebufenpyrad [PMID 33512557]; thifluzamide [PMID 33512557]; trametinib [PMID 36139627]; trichostatin A [PMID 24935251, 26272509, 27188386]; triclosan [PMID 30510588]; valproic acid [PMID 23179753, 24383497, 24935251, 25192806, 25979313, 26272509 and 3 more].
ELMOD1 is in a complex with RORA.